# Buloxibutid (USAN/INN)
KEGG drug D13133

Properties:
Formula: C23H29N3O4S2
Exact mass: 475.1599
Mol weight: 475.63

Efficacy:
Angiotensin II receptor agonist

Targets:
AGTR1
AGTR2

Pathways of the targets:
Neuroactive ligand-receptor interaction (hsa04080)
Hormone signaling (hsa04081)
Renin-angiotensin system (hsa04614)

Classification:
Target-based classification of drugs > G Protein-coupled receptors > Rhodopsin family > Angiotensin > AGTR1
Target-based classification of drugs > G Protein-coupled receptors > Rhodopsin family > Angiotensin > AGTR2

Comment:
Treatment of Idiopathic pulmonary fibrosis
Chemical structure group: DG03353

Cross-references:
CAS: 477775-14-7
PubChem: 513757670
